The SdpC (Peptide-Antibiotic Killer Factor) Immunity Protein, SdpI (SdpI) Family (TC 9.A.32)

Transporter Classification Database family. Class 9: Incompletely Characterized Transport Systems; subclass 9.A: Recognized transporters of unknown biochemical mechanism.

SdpI (YvaZ) of Bacillus subtilis (COG5658) provides immunity to a peptide antibiotic killer factor, SdpC, possibly by exporting the toxic factor (Ellermeier et al., 2006). It is a 6 TMS protein of about 200 residues with homologues of similar size in a wide variety of bacterial and archaeal kingdoms. However, some homologues are larger (e.g., Deinococcus geothermalis with 12 TMSs and 404 aas) (a probable duplication, based on the hydropathy profile), while others are smaller or larger, with 3 or 4 putative TMSs. Several are annotated as putative 'tryptophan permease' (e.g., gi25029421, 280 aas and gi629190, 170 aas, both of C. glutamicum, both with 3 putative TMSs.

SdpI family members are transmembrane proteins with 3, 4, 5, 6, 7, 8, or 12 putative TMSs. These varied topologies appear to be genuine rather than artifacts due to sequencing or annotation errors. The basic and most frequently occurring element of the SdpI family has 6 TMSs. Homologues of all topological types have been aligned to determine the homologous TMSs and loop regions, and the positive-inside rule was used to determine sidedness (Povolotsky et al. 2010). The two most conserved motifs were identified between TMSs 1 and 2 and TMSs 4 and 5 of the 6 TMS proteins. These showed significant sequence similarity, leading to the suggestion that the primordial precursor of these proteins was a 3 TMS-encoding genetic element that underwent intragenic duplication. Various deletional and fusional events, as well as intragenic duplications and inversions, may have yielded SdpI homologues with topologies of varying numbers and positions of TMSs. Povolotsky et al. (2010) proposed a specific evolutionary pathway that could have given rise to these distantly related bacterial immunity proteins. Genes encoding SdpI homologues often appear in operons with genes for homologues of SdpR, SdpI's autorepressor. Structure-function relationships were proposed that may be applicable to most family members.

Several of these proteins showed alignments with SdpI that indicate that transposition of one protein segment relative to the other had occurred. For instance, after the 2nd iteration, homologues from both Archaeoglobus fulgidus (gi11499784; 228 aas; 6 TMSs) and Deinococcus geothermalis (gi66797038; 404 aas; 12 TMSs) were retrieved that showed sequence similarity: Residues 110-204 of SdpI aligned with residues 6-103 of the A. fulgidus homologue, and residues 22-69 aligned with residues 141-190 of the A. fulgidus protein. Further, residues 105-179 of SdpI aligned with residues 87-161 of D. geothermalis, and residues 20-62 of SdpI aligned with residues 232-274 of D. geothermalis (Povolotsky et al. 2010). None of these sequences exhibit significant similarity with anything else in TCDB.

The presumed reaction catalyzed by SdpI of B. subtilis is:

peptide (in) peptide (out)

That for the putative tryptophan (methyltryptophan resistance protein) is:

tryptophan (in) tryptophan (out)